One subsystem of OptFlux repository model iOG654, a genome-scale metabolic model of Natronomonas pharaonis: 15 reactions.
The model file names no subsystems; reactions are grouped by the subsystem or pathway that their identifiers have in BiGG, VMH, KEGG or MetaCyc, so a group may be only a fragment of its pathway.

reaction | equation | compartment | EC | gene rule | PMID
GTP 7,8-8,9-dihydrolase | GTP + H2O => Formamidopyrimidine nucleoside triphosphate | intracellular | - | - | -
Formamidopyrimidine nucleoside triphosphate 7,8-8,9-dihydrolase | Formamidopyrimidine nucleoside triphosphate + H2O => 2,5-Diaminopyrimidine nucleoside triphosphate + Formate + H+ | intracellular | - | - | -
GTP 7,8-8,9-dihydrolase | 2,5-Diaminopyrimidine nucleoside triphosphate => 2,5-Diamino-6-(5'-triphosphoryl-3',4'-trihydroxy-2'-oxopentyl)- | intracellular | - | - | -
2-Amino-4-hydroxy-6-(erythro-1,2,3-trihydroxypropyl) | 2,5-Diamino-6-(5'-triphosphoryl-3',4'-trihydroxy-2'-oxopentyl)- <=> 2-Amino-4-hydroxy-6-(erythro-1,2,3-trihydroxypropyl) + H2O | intracellular | - | - | -
4.2.3.12 | 2-Amino-4-hydroxy-6-(erythro-1,2,3-trihydroxypropyl) => 6-Pyruvoyltetrahydropterin + Triphosphate + H+ | intracellular | - | - | -
2-Amino-4-hydroxy-6-(erythro-1,2,3-trihydroxypropyl) | 2-Amino-4-hydroxy-6-(erythro-1,2,3-trihydroxypropyl) + 3 H2O => 2-Amino-4-hydroxy-6-(D-erythro-1,2,3-trihydroxypropyl)-7,8- + 3 Orthophosphate + 2 H+ | intracellular | - | - | -
2-Amino-4-hydroxy-6-(D-erythro-1,2,3-trihydroxypropyl)-7,8- | 2-Amino-4-hydroxy-6-(D-erythro-1,2,3-trihydroxypropyl)-7,8- <=> Glycolaldehyde + 2-Amino-4-hydroxy-6-hydroxymethyl-7,8-dihydropteridine | intracellular | - | - | -
ATP:2-amino-4-hydroxy-6-hydroxymethyl-7,8-dihydropteridine | ATP + 2-Amino-4-hydroxy-6-hydroxymethyl-7,8-dihydropteridine => AMP + 2-Amino-7,8-dihydro-4-hydroxy-6-(diphosphooxymethyl)pteridine + H+ | intracellular | - | - | -
2-Amino-4-hydroxy-6-hydroxymethyl-7,8-dihydropteridine- | 2-Amino-7,8-dihydro-4-hydroxy-6-(diphosphooxymethyl)pteridine + 4-Aminobenzoate => Pyrophosphate + Dihydropteroate + H+ | intracellular | - | - | -
Tetrahydrofolate:L-glutamate gamma-ligase (ADP-forming) | ATP + Dihydropteroate + L-Glutamate => ADP + Orthophosphate + Dihydrofolate + H+ | intracellular | - | - | -
3.6.1.- | 2-Amino-4-hydroxy-6-(erythro-1,2,3-trihydroxypropyl) + H2O => Dihydroneopterin phosphate + Pyrophosphate + 2 H+ | intracellular | - | - | -
3.6.1.- | Dihydroneopterin phosphate + H2O => 2-Amino-4-hydroxy-6-(D-erythro-1,2,3-trihydroxypropyl)-7,8- + Orthophosphate | intracellular | - | - | -
Chorismate:L-glutamine amido-ligase | Chorismate + L-Glutamine <=> 4-amino-4-deoxychorismate + L-Glutamate | intracellular | - | - | -
6.3.2.17 | ATP + Tetrahydrofolate + L-Glutamate <=> ADP + Orthophosphate + Tetrahydrofolyl-[Glu](2) + H+ | intracellular | - | - | -
4-amino-4-deoxychorismate pyruvate-lyase | 4-amino-4-deoxychorismate <=> 4-Aminobenzoate + Pyruvate + H+ | intracellular | - | - | -

Subsystem: Folate biosynthesis